Interaction of MSCs and HSCs
Reciprocal upregulation of Notch signaling molecules in hematopoietic progenitor and mesenchymal stromal cells. Y Kikuchi, et al. J Stem Cells Regen Med. 2011;7(2):61-68. PMC3908275, F5

Interaction of MSCs and HSCs. Various factors are involved in the cell-to-cell interaction between MSCs and HSCs with spatial and temporal complexity. HSCs attach to MSCs via adhesion molecules such as N-cadherin and b-integrins (ECM: extracellular matrix secreted from MSC-derived cells). Soluble cytokines from MSCs such as SCF, SDF1 and Ang1 support the growth and differentiation of HSCs through cognate receptors (Kit, CXCR4 and Tie2). When HSCs and MSCs are in close proximity, expression of Notch ligands (Jagged and Delta-like) is upregulated in MSCs by Wnt from HSCs, while that of Notch receptors is upregulated in HSCs by Sonic hedgehog (Shh) from MSCs and HSCs. Vascular endothelial growth factor (VEGF) can further upregulate Notch receptor expression in an autocrine or paracrine fashion. The upregulated Notch signaling pathway induces the expression of downstream targets such as Hes1. The expression of bone morphogenic protein (BMP) is upregulated in MSCs by Shh signaling. Frizzled, Ptc/Smo, VEGFR, Alk: receptors for Wnt, Shh, VEGF and BMP, respectively.

Automatic matches of the figure's words to Homo sapiens gene names (unchecked): HES1, KIT, CXCR4, CDH2, SMO, SHH, MSC
